Text mining of the figure suggests these Homo sapiens genes: CDH1, CTNNB1, MMP7

Caption: Proposed working model for the signal transduction crosstalk between E-cadherin/β-catenin and NF-κB signaling pathways. Leptospira colonizes the kidney epithelial cells through various adhesins. Recombinant LRR20 (rLRR20) protein interacts with E-cadherin and consequently activates β-catenin. The nuclear translocation of activated β-catenin promotes the expression of its target genes, including MMP7. Subsequently, MMP7 is secreted to the extracellular region. The expression and secretion of MMP7 promote the degradation of E-cadherin on the cell surface and downregulate the cell surface levels of E-cadherin. Meanwhile, the degradation of E-cadherin on the cell surface induces the activation of the NF-κB:p65 signal transduction pathway, which subsequently promotes the expression of downstream target gene NGAL. The inhibitors used to inhibit the specific targets are shown.
Paper: Crosstalk between E-Cadherin/β-Catenin and NF-κB Signaling Pathways: The Regulation of Host-Pathogen Interaction during Leptospirosis. Shen-Hsing Hsu, et al. Int J Mol Sci. 2021 Dec;22(23):13132. PMC8658460, F10
Pathway figure: Crosstalk between E-Cadherin/Beta-Catenin and NFKB Signaling Pathways: The Regulation of Host-Pathogen Interaction during Leptospirosis
